Ligand: Cd209b
Organism: Mus musculus
Protein name: CD209 antigen-like protein B

Receptors in cell-cell communication lists:
- Icam1 (Intercellular adhesion molecule 1): listed by Baccin 2020, OmniPath ligrecextra; membrane ligand; curators' verdict: not expressed